AT2G25430, putative clathrin assembly protein (Arabidopsis thaliana)
============================================================

Lipid-related gene in the LIPID MAPS Proteome Database (LMP011183). Gene ID 817081. UniProt Q8LF20.

Synonyms: F13B15.9; F13B15_9
Alternate names: putative clathrin assembly protein
Similarity: Contains 1 ENTH (epsin N-terminal homology) domain. {ECO:0000255 PROSITE-ProRule:PRU00243}.
Subcellular Location: Membrane, clathrin-coated pit {ECO:0000250}. Golgi apparatus {ECO:0000250}. Cytoplasmic vesicle, clathrin- coated vesicle {ECO:0000250}. Note=Colocalized with clathrin in the Golgi area. {ECO:0000250}.
GO function: 1-phosphatidylinositol binding (IEA)
GO process: clathrin coat assembly (IEA); endocytosis (IEA)
GO component: clathrin coat (IEA); coated pit (IEA); cytoplasmic vesicle (IEA); Golgi apparatus (IEA); nucleus (IDA); plasma membrane (IDA)
Domains: AP180 N-terminal homology (ANTH) domain; ENTH_VHS; Epsin-like_N; Phosphoinositide-binding clathrin adaptor, domain 2